Pathway: urea degradation
Organism: Rhodococcus jostii (strain RHA1)

Class: Nitrogen metabolism

Sub-pathway: CO(2) and NH(3) from urea (urease route)
Step 1 of 1: Urease subunit gamma, gene ureA (RHA1_ro05678), UniProt Q0S4S9, EC 3.5.1.5
  urea + 2 H2O + H(+) = hydrogencarbonate + 2 NH4(+) [RHEA:20557]
  Location: Cytoplasm
  Evidence for the pathway: by sequence model
Step 1 of 1: Urease subunit beta, gene ureB (RHA1_ro05679), UniProt Q0S4S8, EC 3.5.1.5
  urea + 2 H2O + H(+) = hydrogencarbonate + 2 NH4(+) [RHEA:20557]
  Location: Cytoplasm
  Evidence for the pathway: by sequence model
Step 1 of 1: Urease subunit alpha, gene ureC (RHA1_ro05680), UniProt Q0S4S7, EC 3.5.1.5
  urea + 2 H2O + H(+) = hydrogencarbonate + 2 NH4(+) [RHEA:20557]
  Cofactors: Ni cation
  Location: Cytoplasm
  Evidence for the pathway: by sequence model
